# Adrenal insufficiency, congenital, with 46XY sex reversal, partial or complete
KEGG disease H02314
Category: Endocrine and metabolic disease

The cholesterol side-chain cleavage enzyme P450scc, encoded by CYP11A1, catalyzes the conversion of cholesterol to pregnenolone in the first step of steroid hormone biosynthesis. CYP11A1 deficiency is commonly associated with adrenal insufficiency, and in 46,XY individuals, with variable degrees of disorder of sex development.

Genes
* CYP11A1 (cytochrome P450 family 11 subfamily A member 1)

Pathways
* Steroid hormone biosynthesis (hsa00140)

Networks
* Steroid hormone biosynthesis (nt06019)

Parent group
* Congenital adrenal hyperplasia
* 46,XY disorder of sex development due to testosterone secretion defect
* Male hypogonadism

Classification
* Human diseases in ICD-11 classification > 05 Endocrine, nutritional or metabolic diseases > Endocrine diseases > Disorders of the adrenal glands or adrenal hormone system > 5A74  Adrenocortical insufficiency
* Pathway-based classification of diseases > Lipid/glycolipid metabolism > nt06019  Steroid hormone biosynthesis

Cross-references
* ICD-11: 5A74.Y
* MeSH: D000309
* OMIM: 613743

References
* al Kandari H et al. Homozygous mutation of P450 side-chain cleavage enzyme gene (CYP11A1) in 46, XY patient with adrenal insufficiency, complete sex reversal, and agenesis of corpus callosum. J Clin Endocrinol Metab 91:2821-6 (2006) doi:10.1210/jc.2005-2230
* Rubtsov P et al. A novel homozygous mutation in CYP11A1 gene is associated with late-onset adrenal insufficiency and hypospadias in a 46,XY patient. J Clin Endocrinol Metab 94:936-9 (2009) doi:10.1210/jc.2008-1118
* Parajes S et al. Delayed diagnosis of adrenal insufficiency in a patient with severe penoscrotal hypospadias due to two novel P450 side-change cleavage enzyme (CYP11A1) mutations (p.R360W; p.R405X). Eur J Endocrinol 167:881-5 (2012) doi:10.1530/EJE-12-0450
